# Fanconi anemia ID complex
Type: complex
Organism: Homo sapiens
Identifier: SIGNOR-C302
Members: FANCD2, FANCI

Curated causal relations that act on it:
FANCD2 (Fanconi anemia group D2 protein) is a component of Fanconi anemia ID complex (complex).
  Evidence (PMID 17412408; Homo sapiens, HEK-293 cell): Immunoprecipitation of HA-FLAG-tagged FANCI expressed in 293T cells with antibodies against either HA or FLAG, but not MYC, resulted in coimmunoprecipitation of endogenous FANCD2 The FANCI protein associates with FANCD2 and, together, as the FANCI-FANCD2 (ID) complex, localize to chromatin in response to DNA damage.

FANCI (Fanconi anemia group I protein) is a component of Fanconi anemia ID complex (complex).
  Evidence (PMID 17412408; Homo sapiens, HEK-293 cell): Immunoprecipitation of HA-FLAG-tagged FANCI expressed in 293T cells with antibodies against either HA or FLAG, but not MYC, resulted in coimmunoprecipitation of endogenous FANCD2 The FANCI protein associates with FANCD2 and, together, as the FANCI-FANCD2 (ID) complex, localize to chromatin in response to DNA damage.